Organism: Pseudomonas aeruginosa PAO1
Location: Cytoplasmic
General function: biosynthetic process, regulation of transcription, DNA-templated
Specific function: catalytic activity, pyridoxal phosphate binding, sequence-specific DNA binding transcription factor activity

Protein: probable transcriptional regulator (PA0268)